MNXR155043: N5 carboxyethyl ornithine synthase

Reaction: N5 L 1 carboxyethyl L ornithine (MNXM1092645) + NADP(+) (MNXM5) + H2O (WATER) = pyruvate (MNXM23) + NADPH (MNXM738702) + L-ornithine (MNXM741175)
Not balanced or not checked.
Compounds:
- N5 L 1 carboxyethyl L ornithine (MNXM1092645; biggM:carorn)
- NADP(+) (MNXM5; chebi:58349), C21H25N7O17P3, charge -3, SMILES NC(=O)C1=CC=C[N+]([C@@H]2O[C@H](COP(=O)([O-])OP(=O)([O-])OC[C@H]3O[C@@H](N4C=NC5=C4N=CN=C5N)[C@H](OP(=O)([O-])[O-])[C@@H]3O)[C@@H](O)[C@H]2O)=C1
- H2O (WATER; mnx:WATER), H2O, charge 0, SMILES [H]O[H]
- pyruvate (MNXM23; chebi:15361), C3H3O3, charge -1, SMILES CC(=O)C(=O)[O-]
- NADPH (MNXM738702; chebi:57783), C21H26N7O17P3, charge -4, SMILES NC(=O)C1=CN([C@@H]2O[C@H](COP(=O)([O-])OP(=O)([O-])OC[C@H]3O[C@@H](N4C=NC5=C4N=CN=C5N)[C@H](OP(=O)([O-])[O-])[C@@H]3O)[C@@H](O)[C@H]2O)C=CC1
- L-ornithine (MNXM741175; chebi:46911), C5H13N2O2, charge 1, SMILES [NH3+]CCC[C@H]([NH3+])C(=O)[O-]

The same reaction in each source database:
- BiGG CARORSr (N5 carboxyethyl ornithine synthase): H2O H2O + Nicotinamide adenine dinucleotide phosphate + N5  L 1 carboxyethyl  L ornithine = H+ + Nicotinamide adenine dinucleotide phosphate - reduced + Pyruvate + L Ornithine C5H13N2O2
